Organisms with evidence: Abies grandis, Picea abies, Arabidopsis thaliana, Ocimum basilicum, Mentha spicata, Magnolia grandiflora, Solanum lycopersicum, Ips pini, Streptomyces clavuligerus
Source: MetaCyc

Reaction steps:
1. geranyl diphosphate => (-)-β-pinene + diphosphate (EC 4.2.3.120)
   enzyme: β-pinene synthase [Abies grandis], encoded by g-teo (Q9M7D0), g-pin2 (Q9M7C9), g-βphe (Q9M7D1)
   enzyme: (-)-β-pinene synthase [Picea abies], encoded by TPS-Pin (Q675L3)
   enzyme: (-)-β-pinene synthase [Abies grandis], encoded by g-pin1 (O24475), g-lim1 (O22340)
   enzyme: β-pinene synthase, gene not recorded (protein 1,8-cineole synthase)
   enzyme: β-pinene synthase [Picea abies], encoded by TPS-Lim (Q675L1)
   enzyme: (-)-beta-pinene synthase [Arabidopsis thaliana], encoded by TPS-Cin
2. geranyl diphosphate => (4S)-limonene + diphosphate (EC 4.2.3.16)
   enzyme: limonene synthase [Abies grandis], encoded by g-cam (Q948Z0), g-βphe (Q9M7D1), f-γhum (O64405), f-δsel1 (O64404), g-teo (Q9M7D0), g-pin2 (Q9M7C9)
   enzyme: limonene synthase, gene not recorded (protein (4S)-limonene synthase)
   enzyme: (-)-(4S)-limonene synthase [Abies grandis], encoded by g-lim1 (O22340)
   enzyme: limonene synthase [Arabidopsis thaliana], encoded by TPS10 (At2g24210)
   enzyme: (4S)-limonene synthase [Ocimum basilicum], encoded by FES (Q5SBP2)
   enzyme: limonene synthase [Mentha spicata], encoded by LC (Q40322)
   enzyme: limonene synthase [Picea abies], encoded by TPS-Lim (Q675L1), TPS-Car (Q84SM8)
   enzyme: (-)-(4S)-limonene synthase [Picea abies], encoded by TPS-Pin (Q675L3)
   enzyme: (-)-(4S)-limonene synthase [Arabidopsis thaliana], encoded by TPS-Cin
3. geranyl diphosphate => (E)-β-ocimene + diphosphate (EC 4.2.3.106)
   enzyme: (E)-β-ocimene synthase [Arabidopsis thaliana], encoded by TPS10 (At2g24210), AT3G25810 (At3g25810), TPS03 (At4g16740)
   enzyme: (E)-beta-ocimene synthase, encoded by TPS02
   enzyme: (E)-β-ocimene synthase [Picea abies], encoded by TPS-Lin (Q675L2)
   enzyme: (E)-β-ocimene synthase, gene not recorded
   enzyme: (E)-β-ocimene synthase [Abies grandis], encoded by f-γhum (O64405), f-δsel1 (O64404)
   enzyme: (E)-beta-ocimene synthase [Arabidopsis thaliana], encoded by TPS-Cin, AT3G25830
4. geranyl diphosphate => terpinolene + diphosphate (EC 4.2.3.113)
   enzyme: terpinolene synthase [Abies grandis], encoded by f-δsel1 (O64404), f-γhum (O64405)
   enzyme: terpinoline synthase [Abies grandis], encoded by g-teo (Q9M7D0)
   enzyme: terpinolene synthase [Picea abies], encoded by TPS-Car (Q84SM8), TPS-Lin (Q675L2)
   enzyme: α-terpineol synthase [Magnolia grandiflora], encoded by Mg17 (B3TPQ7)
   enzyme: terpinolene synthase, gene not recorded (protein 1,8-cineole synthase)
   enzyme: alpha-terpineol synthase [Arabidopsis thaliana], encoded by TPS-Cin
   follows step 1
5. geranyl diphosphate => (-)-α-pinene + diphosphate (EC 4.2.3.119)
   enzyme: α-pinene synthase [Picea abies], encoded by TPS-Car (Q84SM8), TPS-Lim (Q675L1)
   enzyme: (-)-α-pinene synthase [Abies grandis], encoded by g-pin1 (O24475), g-lim1 (O22340)
   enzyme: (-)-α-pinene synthase [Ocimum basilicum], encoded by FES (Q5SBP2)
   enzyme: α-pinene synthase [Abies grandis], encoded by g-teo (Q9M7D0), g-βphe (Q9M7D1), g-cam (Q948Z0), g-pin2 (Q9M7C9)
   enzyme: (-)-α-pinene synthase [Picea abies], encoded by TPS-Pin (Q675L3)
   enzyme: α-pinene synthase, gene not recorded (protein 1,8-cineole synthase)
   enzyme: (-)-alpha-pinene synthase [Arabidopsis thaliana], encoded by TPS-Cin
6. geranyl diphosphate => sabinene + diphosphate (EC 4.2.3.-)
   enzyme: sabinene synthase [Picea abies], encoded by TPS-Car (Q84SM8)
   enzyme: sabinene synthase [Abies grandis], encoded by g-pin2 (Q9M7C9)
   enzyme: sabinene synthase [Solanum lycopersicum], encoded by MTS2 (Q1XBU4)
   enzyme: sabinene synthase [Arabidopsis thaliana], encoded by TPS-Cin
7. geranyl diphosphate => β-myrcene + diphosphate (EC 4.2.3.15)
   enzyme: myrcene synthase [Picea abies], encoded by TPS-Myr (Q675K9), TPS-Lim (Q675L1), TPS-Car (Q84SM8)
   enzyme: β-myrcene synthase [Picea abies], encoded by TPS-Lin (Q675L2), TPS-Pin (Q675L3)
   enzyme: β-myrcene synthase [Solanum lycopersicum], encoded by MTS2 (Q1XBU4)
   enzyme: myrcene synthase [Abies grandis], encoded by g-myr (O24474), f-δsel1 (O64404), f-γhum (O64405)
   enzyme: myrcene synthase [Arabidopsis thaliana], encoded by TPS10 (At2g24210), TPS-Cin
   enzyme: myrcene synthase [Ips pini], encoded by GPPS (Q58GE8)
   enzyme: myrcene synthase, gene not recorded (protein 1,8-cineole synthase)
8. geranyl diphosphate => (Z)-β-ocimene + diphosphate (EC 4.2.3.-)
   enzyme: (Z)-β-ocimene synthase [Abies grandis], encoded by f-δsel1 (O64404)
9. geranyl diphosphate + H2O => 1,8-cineole + diphosphate (EC 4.2.3.108)
   enzyme: 1,8-cineole synthase, gene not recorded
   enzyme: 1,8-cineole synthase [Streptomyces clavuligerus], encoded by cnsA (SCLAV_p0982)
   enzyme: 1,8-cineole synthase [Arabidopsis thaliana], encoded by TPS-Cin
10. geranyl diphosphate => (+)-camphene + diphosphate (EC 4.2.3.116)
   no enzyme is linked to this step in the database

Genes (26): g-teo, g-pin2, TPS-Pin, g-pin1, g-βphe, g-lim1, TPS-Lim, TPS-Cin, g-cam, TPS10, f-γhum, FES, f-δsel1, LC, TPS-Car, AT3G25810, TPS-Lin, TPS03, TPS02, AT3G25830, Mg17, MTS2, TPS-Myr, g-myr, GPPS, cnsA

This is the pathway monoterpene biosynthesis

Identifier: PWY-3041
Synonyms: limonene biosynthesis; myrcene biosynthesis; (E)-β-ocimene biosynthesis
Pathway class: Generation of Precursor Metabolites and Energy; Monoterpenoid Biosynthesis
Linked pathways: geranyl diphosphate -> geranyl diphosphate biosynthesis
Expected taxonomic range: Tracheophyta
